Possible Homo sapiens genes, matched automatically to the figure's text: BRAF, GRB2, MTOR, SLC7A11, IMPACT

Caption: (A) Schematic representation of cellular targets of HDACi and targeted BRAF mutant therapy concepts of relevance for cell death mechanisms. Classification of BRAF mutations is depicted according to Ras dependency. Class I BRAFi like vemurafenib, a reversible ATP competitive inhibitor of the BRAF serine-threonine kinase, act as a repressor of the activated MAPK signaling pathway. Class II and Class III inhibitors like trametinib are downstream inhibitors of the MAPK pathway, the MEK or inhibitors of RTK. HDAC inhibitors targeting cancer cell-related pathways are described as a promising approach to overcoming BRAF mutation-induced therapy resistance. The cellular HDAC-related targets are located either in the cytosol or the nucleus. For example, the inhibition of the cytosolic HDAC6/10 by the pan HDAC inhibitor givinostat leads to activation and acetylation of p53 together with disruption of Hsp90 chaperone function, leading to pronounced anticancer effects such as apoptosis and cell cycle arrest; (B) Synergistic effects of BRAF and HDAC inhibitors on cell death mechanisms. HDACi: Histone deacetylase inhibitors; BRAFi: BRAF inhibitors; BRAF: B-Raf, B-rapidly accelerated fibrosarcoma; MEK: MAPK/ERK kinase; RTK: receptor tyrosine kinases; ac: acetyl group; MAPK: mitogen-activated protein kinase
Paper: Histone deacetylases in the regulation of cell death and survival mechanisms in resistant BRAF-mutant cancers. Bernhard Biersack, et al. Cancer Drug Resist. 2025;8(NA). PMC11810460, F3
Pathway figure: Schematic representation of cellular targets of HDACi and targeted BRAF mutant therapy concepts of relevance for cell death mechanisms
